TPRN (Homo sapiens): relations recorded in Comparative Toxicogenomics Database
Gene-to-gene relations here were derived automatically, often by joining two papers through a shared chemical. They need not mean that one gene acts on the other.

TPRN has its expression controlled by PPARA [PMID 19710929]; TGFB1 [PMID 30165855].
TPRN is affected by 17beta-estradiol [PMID 30165855]; FR900359 [PMID 37730182]; Licochalcone B [PMID 33647349]; Resveratrol [PMID 23557933]; aflatoxin B1 [PMID 30157460]; aristolochic acid A [PMID 33212167]; benzo[a]pyrene [PMID 27901495]; caffeine [PMID 35688186]; cisplatin [PMID 19561079, 27392435]; copper(II) sulfate [PMID 19549813]; cyclosporin A [PMID 27989131]; hydrogen peroxide [PMID 20044591]; pirinixic acid [PMID 19710929]; temozolomide [PMID 31758290]; urethane [PMID 28818685]; valproic acid [PMID 29154799].